EC 6.3.4.5: argininosuccinate synthase (part 1 of 2)

Other names: arginine succinate synthetase; argininosuccinate synthetase; citrulline--aspartate ligase
Class: Ligases (EC 6.-.-.-) > Forming carbon-nitrogen bonds (EC 6.3.-.-) > Other carbon--nitrogen ligases (EC 6.3.4.-)
Reaction catalysed:
- L-citrulline + L-aspartate + ATP = 2-(N(omega)-L-arginino)succinate + AMP + diphosphate + H(+)
Rhea reactions: L-citrulline + L-aspartate + ATP = 2-(N(omega)-L-arginino)succinate + AMP + diphosphate + H(+) (RHEA:10932)
Pathways recorded on its proteins:
- Amino-acid biosynthesis; L-arginine biosynthesis; L-arginine from L-ornithine and carbamoyl phosphate (607)
- Nitrogen metabolism; urea cycle; (N(omega)-L-arginino)succinate from L-aspartate and L-citrulline (8)

Swiss-Prot proteins (607 in 606 organisms):
- Acaryochloris marina (strain MBIC 11017): argG (B0CCQ2)
- Acetivibrio thermocellus (strain ATCC 27405 / DSM 1237 / JCM 9322 / NBRC 103400 / NCIMB 10682 / NRRL B-4536 / VPI 7372) (Clostridium thermocellum): argG (A3DBU1)
- Acidiphilium cryptum (strain JF-5): argG (A5FWI5)
- Acidobacterium capsulatum (strain ATCC 51196 / DSM 11244 / BCRC 80197 / JCM 7670 / NBRC 15755 / NCIMB 13165 / 161): argG (C1F510)
- Acidothermus cellulolyticus (strain ATCC 43068 / DSM 8971 / 11B): argG (A0LUB9)
- Acidovorax ebreus (strain TPSY) (Diaphorobacter sp. (strain TPSY)): argG (B9MBJ2)
- Acidovorax sp. (strain JS42): argG (A1W9F9)
- Acinetobacter baumannii (strain ATCC 17978 / DSM 105126 / CIP 53.77 / LMG 1025 / NCDC KC755 / 5377): argG (A3M3K6)
- Actinobacillus succinogenes (strain ATCC 55618 / DSM 22257 / CCUG 43843 / 130Z): argG (A6VN06)
- Aedes aegypti (Yellowfever mosquito) (Culex aegypti): AAEL004701 (Q0IFL5)
- Aeromonas hydrophila subsp. hydrophila (strain ATCC 7966 / DSM 30187 / BCRC 13018 / CCUG 14551 / JCM 1027 / KCTC 2358 / NCIMB 9240 / NCTC 8049): argG (A0KFV3)
- Aeromonas salmonicida (strain A449): argG (A4SIM5)
- Afipia carboxidovorans (strain ATCC 49405 / DSM 1227 / KCTC 32145 / OM5) (Oligotropha carboxidovorans): argG (B6JAT0)
- Agathobacter rectalis (strain ATCC 33656 / DSM 3377 / JCM 17463 / KCTC 5835 / VPI 0990) (Eubacterium rectale): argG (C4Z9C9)
- Agrobacterium fabrum (strain C58 / ATCC 33970) (Agrobacterium tumefaciens (strain C58)): argG (Q8UC31)
- Alcanivorax borkumensis (strain ATCC 700651 / DSM 11573 / NCIMB 13689 / SK2): argG (Q0VRM5)
- Aliarcobacter butzleri (strain RM4018) (Arcobacter butzleri): argG (A8EUB2)
- Aliivibrio fischeri (strain ATCC 700601 / ES114) (Vibrio fischeri): argG (Q5E2E7)
- Aliivibrio fischeri (strain MJ11) (Vibrio fischeri): argG (B5FBP4)
- Aliivibrio salmonicida (strain LFI1238) (Vibrio salmonicida (strain LFI1238)): argG (B6EMN8)
- Alkalilimnicola ehrlichii (strain ATCC BAA-1101 / DSM 17681 / MLHE-1): argG (Q0AB32)
- Alkaliphilus metalliredigens (strain QYMF): argG (A6TL10)
- Anopheles gambiae (African malaria mosquito): AGAP003015 (Q7PR38)
- Anoxybacillus flavithermus (strain DSM 21510 / WK1): argG (B7GGR4)
- Aquifex aeolicus (strain VF5): argG (O67213)
- Arabidopsis thaliana (Mouse-ear cress): At4g24830 (Q9SZX3)
- Archaeoglobus fulgidus (strain ATCC 49558 / DSM 4304 / JCM 9628 / NBRC 100126 / VC-16): argG (O28032)
- Aromatoleum aromaticum (strain DSM 19018 / LMG 30748 / EbN1) (Azoarcus sp. (strain EbN1)): argG (Q5P0Z7)
- Arthrobacter sp. (strain FB24): argG (A0JV26)
- Azoarcus olearius: argG (A1K7J8)
- Azorhizobium caulinodans (strain ATCC 43989 / DSM 5975 / JCM 20966 / LMG 6465 / NBRC 14845 / NCIMB 13405 / ORS 571): argG (A8IQ54)
- Azotobacter vinelandii (strain DJ / ATCC BAA-1303): argG (C1DQV2)
- Bacillus anthracis: argG (Q81KV7)
- Bacillus anthracis (strain A0248): argG (C3PB97)
- Bacillus anthracis (strain CDC 684 / NRRL 3495): argG (C3L9T6)
- Bacillus cereus (strain 03BB102): argG (C1EUX9)
- Bacillus cereus (strain AH187): argG (B7HRS7)
- Bacillus cereus (strain AH820): argG (B7JS06)
- Bacillus cereus (strain ATCC 10987 / NRS 248): argG (P61520)
- Bacillus cereus (strain ATCC 14579 / DSM 31 / CCUG 7414 / JCM 2152 / NBRC 15305 / NCIMB 9373 / NCTC 2599 / NRRL B-3711): argG (Q817C6)
- Bacillus cereus (strain B4264): argG (B7H6Y5)
- Bacillus cereus (strain G9842): argG (B7IK29)
- Bacillus cereus (strain Q1): argG (B9J0E1)
- Bacillus cereus (strain ZK / E33L): argG (Q633G4)
- Bacillus cytotoxicus (strain DSM 22905 / CIP 110041 / 391-98 / NVH 391-98): argG (A7GTR5)
- Bacillus licheniformis (strain ATCC 14580 / DSM 13 / JCM 2505 / CCUG 7422 / NBRC 12200 / NCIMB 9375 / NCTC 10341 / NRRL NRS-1264 / Gibson 46): argG (Q65G67)
- Bacillus mycoides (strain KBAB4) (Bacillus weihenstephanensis): argG (A9VKE1)
- Bacillus pumilus (strain SAFR-032): argG (A8FG70)
- Bacillus subtilis (strain 168): argG (O34347)
- Bacillus thuringiensis (strain Al Hakam): argG (A0RJM4)
- Bacillus thuringiensis subsp. konkukian (strain 97-27): argG (Q6HCP7)
- Bacillus velezensis (strain DSM 23117 / BGSC 10A6 / LMG 26770 / FZB42) (Bacillus amyloliquefaciens subsp. plantarum): argG (A7Z7M0)
- Bartonella bacilliformis (strain ATCC 35685 / KC583 / Herrer 020/F12,63): argG (A1UUF5)
- Bartonella tribocorum (strain DSM 28219 / CCUG 45778 / CIP 105476 / IBS 506): argG (A9IL50)
- Bifidobacterium adolescentis (strain ATCC 15703 / DSM 20083 / NCTC 11814 / E194a): argG (A1A1W7)
- Bifidobacterium longum (strain DJO10A): argG (B3DSY7)
- Bifidobacterium longum (strain NCC 2705): argG (Q8G5F2)
- Bifidobacterium longum subsp. infantis (strain ATCC 15697 / DSM 20088 / JCM 1222 / NCTC 11817 / S12): argG (B7GTP0)
- Bordetella bronchiseptica (strain ATCC BAA-588 / NCTC 13252 / RB50) (Alcaligenes bronchisepticus): argG (Q7WKW7)
- Bordetella parapertussis (strain 12822 / ATCC BAA-587 / NCTC 13253): argG (Q7W7H8)
- Bordetella pertussis (strain Tohama I / ATCC BAA-589 / NCTC 13251): argG (Q7VTJ9)
- Bordetella petrii (strain ATCC BAA-461 / DSM 12804 / CCUG 43448 / CIP 107267 / Se-1111R): argG (A9IQ90)
- Bos taurus (Bovine): ASS1 (P14568)
- Brachyspira hyodysenteriae (strain ATCC 49526 / WA1): argG (C0R1H5)
- Bradyrhizobium diazoefficiens (strain JCM 10833 / BCRC 13528 / IAM 13628 / NBRC 14792 / USDA 110): argG (P59607)
- Bradyrhizobium sp. (strain BTAi1 / ATCC BAA-1182): argG (A5E8P0)
- Bradyrhizobium sp. (strain ORS 278): argG (A4YJX9)
- Brevibacillus brevis (strain 47 / JCM 6285 / NBRC 100599): argG (C0Z6S0)
- Brucella abortus (strain 2308): argG (Q2YPQ8)
- Brucella abortus (strain S19): argG (B2S7X3)
- Brucella abortus biovar 1 (strain 9-941): argG (Q57FU2)
- Brucella anthropi (strain ATCC 49188 / DSM 6882 / CCUG 24695 / JCM 21032 / LMG 3331 / NBRC 15819 / NCTC 12168 / Alc 37) (Ochrobactrum anthropi): argG (A6WV13)
- Brucella canis (strain ATCC 23365 / NCTC 10854 / RM-666): argG (A9M6S7)
- Brucella melitensis biotype 1 (strain ATCC 23456 / CCUG 17765 / NCTC 10094 / 16M): argG (Q8YEK8)
- Brucella melitensis biotype 2 (strain ATCC 23457): argG (C0RGD6)
- Brucella ovis (strain ATCC 25840 / 63/290 / NCTC 10512): argG (A5VN19)
- Brucella suis (strain ATCC 23445 / NCTC 10510): argG (B0CII7)
- Brucella suis biovar 1 (strain 1330): argG (Q8G376)
- Buchnera aphidicola subsp. Acyrthosiphon pisum (strain 5A): argG (B8D8K8)
- Buchnera aphidicola subsp. Acyrthosiphon pisum (strain APS) (Acyrthosiphon pisum symbiotic bacterium): argG (P57158)
- Buchnera aphidicola subsp. Acyrthosiphon pisum (strain Tuc7): argG (B8D6W2)
- Buchnera aphidicola subsp. Baizongia pistaciae (strain Bp): argG (P59412)
- Buchnera aphidicola subsp. Cinara cedri (strain Cc): argG (Q058D6)
- Buchnera aphidicola subsp. Schizaphis graminum (strain Sg): argG (Q8KA60)
- Burkholderia ambifaria (strain ATCC BAA-244 / DSM 16087 / CCUG 44356 / LMG 19182 / AMMD) (Burkholderia cepacia (strain AMMD)): argG (Q0B4C4)
- Burkholderia ambifaria (strain MC40-6): argG (B1Z0E2)
- Burkholderia cenocepacia (strain ATCC BAA-245 / DSM 16553 / LMG 16656 / NCTC 13227 / J2315 / CF5610) (Burkholderia cepacia (strain J2315)): argG (B4EM48)
- Burkholderia cenocepacia (strain HI2424): argG (A0AYH4)
- Burkholderia lata (strain ATCC 17760 / DSM 23089 / LMG 22485 / NCIMB 9086 / R18194 / 383): argG (Q392V6)
- Burkholderia mallei (strain ATCC 23344): argG (Q62EQ4)
- Burkholderia mallei (strain NCTC 10229): argG (A2S7V6)
- Burkholderia mallei (strain NCTC 10247): argG (A3MNB7)
- Burkholderia mallei (strain SAVP1): argG (A1V7X3)
- Burkholderia multivorans (strain ATCC 17616 / 249): argG (P59608)
- Burkholderia orbicola (strain AU 1054): argG (Q1BLH4)
- Burkholderia orbicola (strain MC0-3): argG (B1K5H3)
- Burkholderia pseudomallei (strain 1106a): argG (A3NQI1)
- Burkholderia pseudomallei (strain 1710b): argG (Q3JWY8)
- Burkholderia pseudomallei (strain 668): argG (A3N4T7)
- Burkholderia pseudomallei (strain K96243): argG (Q63U95)
- Burkholderia thailandensis (strain ATCC 700388 / DSM 13276 / CCUG 48851 / CIP 106301 / E264): argG (Q2T1W2)
- Burkholderia vietnamiensis (strain G4 / LMG 22486) (Burkholderia cepacia (strain R1808)): argG (A4JLD9)
- Caldanaerobacter subterraneus subsp. tengcongensis (strain DSM 15242 / JCM 11007 / NBRC 100824 / MB4) (Thermoanaerobacter tengcongensis): argG (Q8R7C2)
- Caldicellulosiruptor bescii (strain ATCC BAA-1888 / DSM 6725 / KCTC 15123 / Z-1320) (Anaerocellum thermophilum): argG (B9MRP5)
- Caldicellulosiruptor saccharolyticus (strain ATCC 43494 / DSM 8903 / Tp8T 6331): argG (A4XKG4)
- Campylobacter concisus (strain 13826): argG (A7ZDF2)
- Campylobacter curvus (strain 525.92): argG (A7GYN4)
- Campylobacter fetus subsp. fetus (strain 82-40): argG (A0RP84)
- Campylobacter hominis (strain ATCC BAA-381 / DSM 21671 / CCUG 45161 / LMG 19568 / NCTC 13146 / CH001A): argG (A7I281)
- Campylobacter jejuni (strain RM1221): argG (Q5HVA9)
- Campylobacter jejuni subsp. doylei (strain ATCC BAA-1458 / RM4099 / 269.97): argG (A7H4E9)
- Campylobacter jejuni subsp. jejuni serotype O:2 (strain ATCC 700819 / NCTC 11168): argG (Q9PHK7)
- Campylobacter jejuni subsp. jejuni serotype O:23/36 (strain 81-176): argG (A1VZ24)
- Campylobacter jejuni subsp. jejuni serotype O:6 (strain 81116 / NCTC 11828): argG (A8FL83)
- Campylobacter lari (strain RM2100 / D67 / ATCC BAA-1060): argG (B9KG97)
- Carboxydothermus hydrogenoformans (strain ATCC BAA-161 / DSM 6008 / Z-2901): argG (Q3A9W5)
- Carsonella ruddii (strain PV): argG (Q05FN6)
- Caulobacter sp. (strain K31): argG (B0T3Z9)
- Caulobacter vibrioides (strain ATCC 19089 / CIP 103742 / CB 15) (Caulobacter crescentus): argG (Q9ABU1)
- Caulobacter vibrioides (strain NA1000 / CB15N) (Caulobacter crescentus): argG (B8GXL9)
- Cereibacter sphaeroides (strain ATCC 17023 / DSM 158 / JCM 6121 / CCUG 31486 / LMG 2827 / NBRC 12203 / NCIMB 8253 / ATH 2.4.1.) (Rhodobacter sphaeroides): argG (Q3IYJ1)
- Cereibacter sphaeroides (strain ATCC 17025 / ATH 2.4.3) (Rhodobacter sphaeroides): argG (A4WVX3)
- Cereibacter sphaeroides (strain ATCC 17029 / ATH 2.4.9) (Rhodobacter sphaeroides): argG (A3PNQ9)
- Cereibacter sphaeroides (strain KD131 / KCTC 12085) (Rhodobacter sphaeroides): argG (B9KPT5)
- Chelativorans sp. (strain BNC1): argG (Q11D10)
- Chlorobaculum parvum (strain DSM 263 / NCIMB 8327) (Chlorobium vibrioforme subsp. thiosulfatophilum): argG (B3QN91)
- Chlorobaculum tepidum (strain ATCC 49652 / DSM 12025 / NBRC 103806 / TLS) (Chlorobium tepidum): argG (Q8KDE0)
- Chlorobium chlorochromatii (strain CaD3): argG (Q3ASI2)
- Chlorobium limicola (strain DSM 245 / NBRC 103803 / 6330): argG (B3ECP2)
- Chlorobium luteolum (strain DSM 273 / BCRC 81028 / 2530) (Pelodictyon luteolum): argG (Q3B425)
- Chlorobium phaeobacteroides (strain BS1): argG (B3EJ62)
- Chlorobium phaeobacteroides (strain DSM 266 / SMG 266 / 2430): argG (A1BG29)
- Chlorobium phaeovibrioides (strain DSM 265 / 1930) (Prosthecochloris vibrioformis (strain DSM 265)): argG (A4SEI8)
- Chromobacterium violaceum (strain ATCC 12472 / DSM 30191 / JCM 1249 / CCUG 213 / NBRC 12614 / NCIMB 9131 / NCTC 9757 / MK): argG (Q7NWJ5)
- Chromohalobacter israelensis (strain ATCC BAA-138 / DSM 3043 / CIP 106854 / NCIMB 13768 / 1H11) (Chromohalobacter salexigens): argG (Q1QVN0)
- Citrifermentans bemidjiense (strain ATCC BAA-1014 / DSM 16622 / JCM 12645 / Bem) (Geobacter bemidjiensis): argG (B5ED13)
- Citrobacter koseri (strain ATCC BAA-895 / CDC 4225-83 / SGSC4696): argG (A8AQ63)
- Clavibacter michiganensis subsp. michiganensis (strain NCPPB 382): argG (A5CSJ0)
- Clavibacter sepedonicus (Clavibacter michiganensis subsp. sepedonicus): argG (B0RHD5)
- Clostridioides difficile (strain 630) (Peptoclostridium difficile): argG (Q186Z6)
- Clostridium acetobutylicum (strain ATCC 824 / DSM 792 / JCM 1419 / IAM 19013 / LMG 5710 / NBRC 13948 / NRRL B-527 / VKM B-1787 / 2291 / W): argG (Q97KE6)
- Clostridium beijerinckii (strain ATCC 51743 / NCIMB 8052) (Clostridium acetobutylicum): argG (A6M1Z4)
- Clostridium botulinum (strain 657 / Type Ba4): argG (C3L1U3)
- Clostridium botulinum (strain ATCC 19397 / Type A): argG (A7FWU6)
- Clostridium botulinum (strain Alaska E43 / Type E3): argG (B2UYI0)
- Clostridium botulinum (strain Eklund 17B / Type B): argG (B2TQ23)
- Clostridium botulinum (strain Hall / ATCC 3502 / NCTC 13319 / Type A): argG (A5I5A4)
- Clostridium botulinum (strain Kyoto / Type A2): argG (C1FU68)
- Clostridium botulinum (strain Langeland / NCTC 10281 / Type F): argG (A7GGQ9)
- Clostridium botulinum (strain Loch Maree / Type A3): argG (B1KXY1)
- Clostridium botulinum (strain Okra / Type B1): argG (B1IK08)
- Clostridium kluyveri (strain ATCC 8527 / DSM 555 / NBRC 12016 / NCIMB 10680 / K1): argG (A5N6U2)
- Clostridium kluyveri (strain NBRC 12016): argG (B9E0B1)
- Clostridium novyi (strain NT): argG (A0Q1Z2)
- Clostridium perfringens (strain 13 / Type A): argG (Q8XMJ7)
- Clostridium perfringens (strain ATCC 13124 / DSM 756 / JCM 1290 / NCIMB 6125 / NCTC 8237 / Type A): argG (Q0TTA5)
- Clostridium tetani (strain Massachusetts / E88): argG (P59602)
- Colwellia psychrerythraea (strain 34H / ATCC BAA-681) (Vibrio psychroerythus): argG (Q489P3)
- Corynebacterium diphtheriae (strain ATCC 700971 / NCTC 13129 / Biotype gravis): argG (P61521)
- Corynebacterium efficiens (strain DSM 44549 / YS-314 / AJ 12310 / JCM 11189 / NBRC 100395): argG (Q8FTM9)
- Corynebacterium glutamicum (strain ATCC 13032 / DSM 20300 / JCM 1318 / BCRC 11384 / CCUG 27702 / LMG 3730 / NBRC 12168 / NCIMB 10025 / NRRL B-2784 / 534): argG (O85176)
- Corynebacterium glutamicum (strain R): argG (A4QDZ4)
- Corynebacterium jeikeium (strain K411): argG (Q4JVZ8)
- Corynebacterium kroppenstedtii (strain DSM 44385 / JCM 11950 / CIP 105744 / CCUG 35717): argG (C4LIE1)
- Corynebacterium urealyticum (strain ATCC 43042 / DSM 7109): argG (B1VH30)
- Crocosphaera subtropica (strain ATCC 51142 / BH68) (Cyanothece sp. (strain ATCC 51142)): argG (B1WTK3)
- Cronobacter sakazakii (strain ATCC BAA-894) (Enterobacter sakazakii): argG (A7ML85)
- Cyanothece sp. (strain PCC 7425 / ATCC 29141): argG (B8HSA9)
- Danio rerio (Zebrafish) (Brachydanio rerio): ass1 (Q66I24)
- Dechloromonas aromatica (strain RCB): argG (Q47BM0)
- Dehalococcoides mccartyi (strain ATCC BAA-2100 / JCM 16839 / KCTC 5957 / BAV1): argG (A5FQ73)
- Dehalococcoides mccartyi (strain ATCC BAA-2266 / KCTC 15142 / 195) (Dehalococcoides ethenogenes (strain 195)): argG (Q3Z727)
- Dehalococcoides mccartyi (strain CBDB1): argG (Q3ZYG0)
- Deinococcus deserti (strain DSM 17065 / CIP 109153 / LMG 22923 / VCD115): argG (C1CXR6)
- Deinococcus geothermalis (strain DSM 11300 / CIP 105573 / AG-3a): argG (Q1IWM3)
- Deinococcus radiodurans (strain ATCC 13939 / DSM 20539 / JCM 16871 / CCUG 27074 / LMG 4051 / NBRC 15346 / NCIMB 9279 / VKM B-1422 / R1): argG (Q9RWJ4)
- Delftia acidovorans (strain DSM 14801 / SPH-1): argG (A9BM60)
- Desulfatibacillum aliphaticivorans: argG (B8FH30)
- Desulfitobacterium hafniense (strain DSM 10664 / DCB-2): argG (B8FWX2)
- Desulfitobacterium hafniense (strain Y51): argG (Q24ZG8)
- Desulforamulus reducens (strain ATCC BAA-1160 / DSM 100696 / MI-1) (Desulfotomaculum reducens): argG (A4J173)
- Desulfotalea psychrophila (strain LSv54 / DSM 12343): argG (Q6AR59)
- Dickeya chrysanthemi (Pectobacterium chrysanthemi) (Erwinia chrysanthemi): argG (P0C1A0)
- Dickeya dadantii (strain 3937) (Erwinia chrysanthemi (strain 3937)): argG (P0C1A1)
- Dictyoglomus thermophilum (strain ATCC 35947 / DSM 3960 / H-6-12): argG (B5YAL9)
- Dictyoglomus turgidum (strain DSM 6724 / Z-1310): argG (B8E0N9)
- Dinoroseobacter shibae (strain DSM 16493 / NCIMB 14021 / DFL 12): argG (A8LPE0)
- Drosophila melanogaster (Fruit fly): Ass (O97069)
- Ectopseudomonas mendocina (strain ymp) (Pseudomonas mendocina): argG (A4XS43)
- Edwardsiella ictaluri (strain 93-146): argG (C5BC58)
- Ehrlichia canis (strain Jake): argG (Q3YS95)
- Ehrlichia chaffeensis (strain ATCC CRL-10679 / Arkansas): argG (Q2GGE6)
- Ehrlichia ruminantium (strain Gardel): argG (Q5FH27)
- Ehrlichia ruminantium (strain Welgevonden): argG (Q5HBF2)
- Endomicrobium trichonymphae: argG (B1H0L3)
- Enterobacter sp. (strain 638): argG (A4WEY6)
- Erwinia tasmaniensis (strain DSM 17950 / CFBP 7177 / CIP 109463 / NCPPB 4357 / Et1/99): argG (B2VGA8)
- Erythrobacter litoralis (strain HTCC2594): argG (Q2N9H9)
- Escherichia coli (strain 55989 / EAEC): argG (B7LHN6)
- Escherichia coli (strain ATCC 8739 / DSM 1576 / NBRC 3972 / NCIMB 8545 / WDCM 00012 / Crooks): argG (B1IQV0)
- Escherichia coli (strain K12 / DH10B): argG (B1XGY3)
- Escherichia coli (strain K12 / MC4100 / BW2952): argG (C4ZSR2)
- Escherichia coli (strain K12): argG (P0A6E4)
- Escherichia coli (strain SE11): argG (B6I1P6)
- Escherichia coli (strain SMS-3-5 / SECEC): argG (B1LFS3)
- Escherichia coli (strain UTI89 / UPEC): argG (Q1R6G5)
- Escherichia coli O127:H6 (strain E2348/69 / EPEC): argG (B7UJ66)
- Escherichia coli O139:H28 (strain E24377A / ETEC): argG (A7ZS69)
- Escherichia coli O157:H7: argG (Q8X9M0)
- Escherichia coli O157:H7 (strain EC4115 / EHEC): argG (B5YS62)
- Escherichia coli O17:K52:H18 (strain UMN026 / ExPEC): argG (B7NDF7)
- Escherichia coli O1:K1 / APEC: argG (A1AG76)
- Escherichia coli O45:K1 (strain S88 / ExPEC): argG (B7MB92)
- Escherichia coli O6:H1 (strain CFT073 / ATCC 700928 / UPEC): argG (P0A6E5)
- Escherichia coli O6:K15:H31 (strain 536 / UPEC): argG (Q0TCT8)
- Escherichia coli O7:K1 (strain IAI39 / ExPEC): argG (B7NKP0)
- Escherichia coli O8 (strain IAI1): argG (B7M079)
- Escherichia coli O81 (strain ED1a): argG (B7N0V6)
- Escherichia coli O9:H4 (strain HS): argG (A8A4Y7)
- Escherichia fergusonii (strain ATCC 35469 / DSM 13698 / CCUG 18766 / IAM 14443 / JCM 21226 / LMG 7866 / NBRC 102419 / NCTC 12128 / CDC 0568-73): argG (B7LR40)
- Exiguobacterium artemiae (strain DSM 17290 / CCUG 55495 / CIP 109462 / JCM 13490 / 255-15) (Exiguobacterium sibiricum): argG (B1YJ35)
- Frankia alni (strain DSM 45986 / CECT 9034 / ACN14a): argG (Q0RFB2)
- Frankia casuarinae (strain DSM 45818 / CECT 9043 / HFP020203 / CcI3): argG (Q2J866)
- Gallus gallus (Chicken): ASS1 (Q5ZJ23)
- Gemmatimonas aurantiaca (strain DSM 14586 / JCM 11422 / NBRC 100505 / T-27): argG (C1A3S5)
- Geobacillus kaustophilus (strain HTA426): argG (Q5KW94)
- Geobacillus sp. (strain WCH70): argG (C5D679)
- Geobacillus thermodenitrificans (strain NG80-2): argG (A4IRS3)
- Geobacter metallireducens (strain ATCC 53774 / DSM 7210 / GS-15): argG (Q39Z72)
- Geobacter sp. (strain M21): argG (C6E6Y6)
- Geobacter sulfurreducens (strain ATCC 51573 / DSM 12127 / PCA): argG (P61523)
- Geotalea daltonii (strain DSM 22248 / JCM 15807 / FRC-32) (Geobacter daltonii): argG (B9M374)
- Geotalea uraniireducens (strain Rf4) (Geobacter uraniireducens): argG (A5GDA4)
- Gloeobacter violaceus (strain ATCC 29082 / PCC 7421): argG (Q7NCP5)
- Gluconacetobacter diazotrophicus (strain ATCC 49037 / DSM 5601 / CCUG 37298 / CIP 103539 / LMG 7603 / PAl5): argG (A9HIQ4)
- Gluconobacter oxydans (strain 621H) (Gluconobacter suboxydans): argG (Q5FUA8)
- Granulibacter bethesdensis (strain ATCC BAA-1260 / CGDNIH1): argG (Q0BVJ1)
- Haemophilus influenzae (strain 86-028NP): argG (Q4QJM0)
- Haemophilus influenzae (strain ATCC 51907 / DSM 11121 / KW20 / Rd): argG (P44315)
- Haemophilus influenzae (strain PittEE): argG (A5UBF3)
- Haemophilus influenzae (strain PittGG): argG (A5UFF8)
- Hahella chejuensis (strain KCTC 2396): argG (Q2SCE5)
- Halalkalibacterium halodurans (strain ATCC BAA-125 / DSM 18197 / FERM 7344 / JCM 9153 / C-125) (Bacillus halodurans): argG (Q9K820)
- Haloarcula marismortui (strain ATCC 43049 / DSM 3752 / JCM 8966 / VKM B-1809) (Halobacterium marismortui): argG (Q5UZ46)
- Halobacterium salinarum (strain ATCC 700922 / JCM 11081 / NRC-1) (Halobacterium halobium): argG (Q9HMQ2)
- Haloquadratum walsbyi (strain DSM 16790 / HBSQ001): argG (Q18E36)
- Halorhodospira halophila (strain DSM 244 / SL1) (Ectothiorhodospira halophila (strain DSM 244 / SL1)): argG (A1WUZ5)
- Helicobacter hepaticus (strain ATCC 51449 / 3B1): argG (Q7VGU9)
- Heliobacterium mobile (Heliobacillus mobilis): argG (Q8GDU2)
- Herminiimonas arsenicoxydans: argG (A4G3H1)
- Histophilus somni (strain 129Pt) (Haemophilus somnus): argG (Q0I4M1)
- Histophilus somni (strain 2336) (Haemophilus somnus): argG (B0UW58)
- Homo sapiens (Human): ASS1 (P00966)
- Hydrogenovibrio crunogenus (strain DSM 25203 / XCL-2) (Thiomicrospira crunogena): argG (Q31H63)
- Hyperthermus butylicus (strain DSM 5456 / JCM 9403 / PLM1-5): argG (A2BJL6)
- Hyphomonas neptunium (strain ATCC 15444): argG (Q0BWI1)
- Idiomarina loihiensis (strain ATCC BAA-735 / DSM 15497 / L2-TR): argG (Q5QWZ9)
- Ignicoccus hospitalis (strain KIN4/I / DSM 18386 / JCM 14125): argG (A8AA65)
- Jannaschia sp. (strain CCS1): argG (Q28WC8)
- Janthinobacterium sp. (strain Marseille) (Minibacterium massiliensis): argG (A6SW90)
- Kineococcus radiotolerans (strain ATCC BAA-149 / DSM 14245 / SRS30216): argG (A6W614)
- Klebsiella pneumoniae subsp. pneumoniae (strain ATCC 700721 / MGH 78578): argG (A6TEJ0)
- Klebsiella variicola (strain 342) (Klebsiella pneumoniae): argG (B5XSX1)
- Kocuria rhizophila (strain ATCC 9341 / DSM 348 / NBRC 103217 / DC2201): argG (B2GKD7)
- Koribacter versatilis (strain Ellin345): argG (Q1IIZ2)
- Lachnoclostridium phytofermentans (strain ATCC 700394 / DSM 18823 / ISDg) (Clostridium phytofermentans): argG (A9KHL4)
- Lachnospira eligens (strain ATCC 27750 / DSM 3376 / VPI C15-48 / C15-B4) (Eubacterium eligens): argG (C4Z4C1)
- Lacticaseibacillus paracasei (strain ATCC 334 / BCRC 17002 / CCUG 31169 / CIP 107868 / KCTC 3260 / NRRL B-441) (Lactobacillus paracasei): argG (Q033U7)
- Lactiplantibacillus plantarum (strain ATCC BAA-793 / NCIMB 8826 / WCFS1) (Lactobacillus plantarum): argG (P59603)
- Lactococcus lactis subsp. cremoris (strain MG1363): argG (Q59491)
- Lactococcus lactis subsp. cremoris (strain SK11): argG (Q032X6)
- Lactococcus lactis subsp. lactis (strain IL1403) (Streptococcus lactis): argG (P57799)
- Laribacter hongkongensis (strain HLHK9): argG (C1D9Q4)
- Lawsonia intracellularis (strain PHE/MN1-00): argG (Q1MQL7)
- Legionella pneumophila (strain Corby): argG (A5IHA3)
- Legionella pneumophila (strain Lens): argG (Q5WZ50)
- Legionella pneumophila (strain Paris): argG (Q5X7P9)
- Legionella pneumophila subsp. pneumophila (strain Philadelphia 1 / ATCC 33152 / DSM 7513): argG (Q5ZY78)
- Leifsonia xyli subsp. xyli (strain CTCB07): argG (Q6ACL1)
- Leptospira biflexa serovar Patoc (strain Patoc 1 / ATCC 23582 / Paris): argG (B0SJR2)
- Leptospira biflexa serovar Patoc (strain Patoc 1 / Ames): argG (B0S9J6)
- Leptospira borgpetersenii serovar Hardjo-bovis (strain JB197): argG (Q04P84)
- Leptospira borgpetersenii serovar Hardjo-bovis (strain L550): argG (Q056F0)
- Leptospira interrogans serogroup Icterohaemorrhagiae serovar Lai (strain 56601): argG (Q8EYP7)
- Leptospira interrogans serogroup Icterohaemorrhagiae serovar copenhageni (strain Fiocruz L1-130): argG (P61524)
- Leuconostoc citreum (strain KM20): argG (B1MZP4)
- Leuconostoc mesenteroides subsp. mesenteroides (strain ATCC 8293 / DSM 20343 / BCRC 11652 / CCM 1803 / JCM 6124 / NCDO 523 / NBRC 100496 / NCIMB 8023 / NCTC 12954 / NRRL B-1118 / 37Y): argG (Q03W70)
- Ligilactobacillus salivarius (strain UCC118) (Lactobacillus salivarius): argG (Q1WV65)
- Limosilactobacillus reuteri (strain DSM 20016) (Lactobacillus reuteri): argG (A5VJH1)
- Limosilactobacillus reuteri subsp. reuteri (strain JCM 1112) (Lactobacillus reuteri): argG (B2G6Y6)
- Listeria innocua serovar 6a (strain ATCC BAA-680 / CLIP 11262): argG (Q929S9)
- Listeria monocytogenes serotype 4a (strain HCC23): argG (B8DH28)
- Listeria monocytogenes serotype 4b (strain CLIP80459): argG (C1KX43)
- Listeria monocytogenes serotype 4b (strain F2365): argG (Q71XS4)
- Listeria monocytogenes serovar 1/2a (strain ATCC BAA-679 / EGD-e): argG (Q8Y5H2)
- Listeria welshimeri serovar 6b (strain ATCC 35897 / DSM 20650 / CCUG 15529 / CIP 8149 / NCTC 11857 / SLCC 5334 / V8): argG (A0AKJ7)
- Magnetococcus marinus (strain ATCC BAA-1437 / JCM 17883 / MC-1): argG (A0LE34)
